Caption: Schematic representation of metabolic pathway reactions altered under stress; colour codes for different stress treatments. Red arrows show pathways routing towards fatty acid (FA) biosynthesis. Upregulation (↑); downregulation (↓)
Paper: Molecular profiling of an oleaginous trebouxiophycean alga Parachlorella kessleri subjected to nutrient deprivation for enhanced biofuel production. Kashif Mohd Shaikh, et al. Biotechnol Biofuels. 2019;12:182. PMC6628475, Fig. 6
Pathway figure: Schematic representation of metabolic pathway reactions altered under stress; colour codes for different stress treatments
